Type: microRNA
Organism: Homo sapiens

Curated causal relations that act on it:
SPI1 (Transcription factor PU.1) increases the expression of [this microRNA] by transcriptional regulation (indirect).
  Evidence (PMID 21730352; Mus musculus): We provide evidence that PU.1 directly controls expression of at least 4 of these miRs ([this microRNA], miR-342, miR-338, and miR-155) through temporally dynamic occupation of binding sites within regulatory chromatin regions adjacent to their genomic coding loci. We conclude that PU.1 bound to open chromatin near 4 of its induced miR loci with 2 types of kinetics: (1) permanent ([this microRNA], miR-342, and miR-338) and (2) transient (miR-155) during myeloid differentiation.

ZBTB16 (Zinc finger and BTB domain-containing protein 16) represses the expression of [this microRNA] by transcriptional regulation.
  Evidence (PMID 22327366; Homo sapiens): In endothelial cells. KLF2 binds to the promoter and induces a signi cant upregulation of the miR-143/145 cluster

Regulated entity: miR-146a
Identifier: URS000075D8A0_9606